perfluorooctane sulfonic acid (part 10 of 39)
Mus musculus, Comparative Toxicogenomics Database, MeSH C076994

- [perfluorooctane sulfonic acid co-treated with Inulin] results in increased expression of DCUN1D4 mRNA (PMID 36331819)
- [perfluorooctane sulfonic acid co-treated with Cellulose] results in increased expression of DDAH1 mRNA (PMID 36331819)
- [perfluorooctane sulfonic acid co-treated with Inulin] results in increased expression of DDAH1 mRNA (PMID 36331819)
- [perfluorooctane sulfonic acid co-treated with Pectins] results in increased expression of DDAH1 mRNA (PMID 36331819)
- [perfluorooctane sulfonic acid co-treated with Inulin] results in decreased expression of DDHD1 mRNA (PMID 36331819)
- [perfluorooctane sulfonic acid co-treated with Inulin] results in increased expression of DDHD2 mRNA (PMID 36331819)
- [perfluorooctane sulfonic acid co-treated with Cellulose] results in decreased expression of DDI2 mRNA (PMID 36331819)
- [perfluorooctane sulfonic acid co-treated with Pectins] results in decreased expression of DDI2 mRNA (PMID 36331819)
- [perfluorooctane sulfonic acid co-treated with Cellulose] results in increased expression of DDIT4 mRNA (PMID 36331819)
- [perfluorooctane sulfonic acid co-treated with Inulin] results in decreased expression of DDIT4L mRNA (PMID 36331819)
- [perfluorooctane sulfonic acid co-treated with Pectins] results in increased expression of DDO mRNA (PMID 36331819)
- [perfluorooctane sulfonic acid co-treated with Inulin] results in decreased expression of DDR1 mRNA (PMID 36331819)
- [perfluorooctane sulfonic acid co-treated with Inulin] results in decreased expression of DDR2 mRNA (PMID 36331819)
- [perfluorooctane sulfonic acid co-treated with Pectins] results in decreased expression of DDX11 mRNA (PMID 36331819)
- [perfluorooctane sulfonic acid co-treated with Cellulose] results in decreased expression of DDX17 mRNA (PMID 36331819)
- [perfluorooctane sulfonic acid co-treated with Inulin] results in decreased expression of DDX17 mRNA (PMID 36331819)
- [perfluorooctane sulfonic acid co-treated with Cellulose] results in decreased expression of DDX19A mRNA (PMID 36331819)
- [perfluorooctane sulfonic acid co-treated with Pectins] results in decreased expression of DDX19B mRNA (PMID 36331819)
- [perfluorooctane sulfonic acid co-treated with Cellulose] results in decreased expression of DDX23 mRNA (PMID 36331819)
- [perfluorooctane sulfonic acid co-treated with Pectins] results in decreased expression of DDX23 mRNA (PMID 36331819)
- [perfluorooctane sulfonic acid co-treated with Cellulose] results in increased expression of DDX24 mRNA (PMID 36331819)
- [perfluorooctane sulfonic acid co-treated with Pectins] results in decreased expression of DDX27 mRNA (PMID 36331819)
- [perfluorooctane sulfonic acid co-treated with Cellulose] results in increased expression of DDX28 mRNA (PMID 36331819)
- [perfluorooctane sulfonic acid co-treated with Inulin] results in decreased expression of DDX39 mRNA (PMID 36331819)
- [perfluorooctane sulfonic acid co-treated with Cellulose] results in increased expression of DDX39B mRNA (PMID 36331819)
- [perfluorooctane sulfonic acid co-treated with Cellulose] results in decreased expression of DDX3X mRNA (PMID 36331819)
- [perfluorooctane sulfonic acid co-treated with Cellulose] results in decreased expression of DDX3Y mRNA (PMID 36331819)
- [perfluorooctane sulfonic acid co-treated with Cellulose] results in decreased expression of DDX41 mRNA (PMID 36331819)
- [perfluorooctane sulfonic acid co-treated with Pectins] results in decreased expression of DDX46 mRNA (PMID 36331819)
- [perfluorooctane sulfonic acid co-treated with Pectins] results in decreased expression of DDX5 mRNA (PMID 36331819)
- [perfluorooctane sulfonic acid co-treated with Cellulose] results in decreased expression of DDX50 mRNA (PMID 36331819)
- [perfluorooctane sulfonic acid co-treated with Pectins] results in increased expression of DDX59 mRNA (PMID 36331819)
- [perfluorooctane sulfonic acid co-treated with Cellulose] results in decreased expression of DDX6 mRNA (PMID 36331819)
- [perfluorooctane sulfonic acid co-treated with Pectins] results in decreased expression of DDX6 mRNA (PMID 36331819)
- [perfluorooctane sulfonic acid co-treated with Cellulose] results in increased expression of DECR1 mRNA (PMID 36331819)
- [perfluorooctane sulfonic acid co-treated with Inulin] results in increased expression of DECR1 mRNA (PMID 36331819)
- [perfluorooctane sulfonic acid co-treated with Pectins] results in increased expression of DECR1 mRNA (PMID 36331819)
- [perfluorooctane sulfonic acid co-treated with Cellulose] results in increased expression of DEFB1 mRNA (PMID 36331819)
- [Dietary Fats co-treated with perfluorooctane sulfonic acid] results in decreased expression of DEFB7 mRNA (PMID 33483757)
- [perfluorooctane sulfonic acid co-treated with Cellulose] results in decreased expression of DEK mRNA (PMID 36331819)
- [perfluorooctane sulfonic acid co-treated with Cellulose] results in increased expression of DELE1 mRNA (PMID 36331819)
- [perfluorooctane sulfonic acid co-treated with Cellulose] results in decreased expression of DENND1B mRNA (PMID 36331819)
- [perfluorooctane sulfonic acid co-treated with Pectins] results in decreased expression of DENND2A mRNA (PMID 36331819)
- [perfluorooctane sulfonic acid co-treated with Cellulose] results in increased expression of DENND2D mRNA (PMID 36331819)
- [perfluorooctane sulfonic acid co-treated with Cellulose] results in decreased expression of DENND4A mRNA (PMID 36331819)
- [perfluorooctane sulfonic acid co-treated with Inulin] results in decreased expression of DENND4A mRNA (PMID 36331819)
- [perfluorooctane sulfonic acid co-treated with Pectins] results in decreased expression of DENND4A mRNA (PMID 36331819)
- [perfluorooctane sulfonic acid co-treated with Cellulose] results in decreased expression of DENND5B mRNA (PMID 36331819)
- [perfluorooctane sulfonic acid co-treated with Cellulose] results in increased expression of DEPDC1A mRNA (PMID 36331819)
- [perfluorooctane sulfonic acid co-treated with Cellulose] results in decreased expression of DEPDC5 mRNA (PMID 36331819)
- [perfluorooctane sulfonic acid co-treated with Inulin] results in decreased expression of DEPP1 mRNA (PMID 36331819)
- [perfluorooctane sulfonic acid co-treated with Pectins] results in decreased expression of DEPP1 mRNA (PMID 36331819)
- [perfluorooctane sulfonic acid co-treated with Cellulose] results in decreased expression of DEPTOR mRNA (PMID 36331819)
- [perfluorooctane sulfonic acid co-treated with Cellulose] results in increased expression of DERA mRNA (PMID 36331819)
- [perfluorooctane sulfonic acid co-treated with Inulin] results in increased expression of DERA mRNA (PMID 36331819)
- [perfluorooctane sulfonic acid co-treated with Cellulose] results in decreased expression of DERL2 mRNA (PMID 36331819)
- [perfluorooctane sulfonic acid co-treated with Pectins] results in decreased expression of DERL3 mRNA (PMID 36331819)
- [perfluorooctane sulfonic acid co-treated with Inulin] results in decreased expression of DES mRNA (PMID 36331819)
- [perfluorooctane sulfonic acid co-treated with Cellulose] results in decreased expression of DESI1 mRNA (PMID 36331819)
- [perfluorooctane sulfonic acid co-treated with Pectins] results in decreased expression of DESI1 mRNA (PMID 36331819)
- [perfluorooctane sulfonic acid co-treated with Inulin] results in decreased expression of DESI2 mRNA (PMID 36331819)
- [perfluorooctane sulfonic acid co-treated with Cellulose] results in increased expression of DET1 mRNA (PMID 36331819)
- [perfluorooctane sulfonic acid co-treated with Cellulose] results in decreased expression of DFFA mRNA (PMID 36331819)
- [perfluorooctane sulfonic acid co-treated with Cellulose] results in increased expression of DGAT1 mRNA (PMID 36331819)
- [perfluorooctane sulfonic acid co-treated with Cellulose] results in decreased expression of DGAT2 mRNA (PMID 36331819)
- [perfluorooctane sulfonic acid co-treated with Cellulose] results in decreased expression of DGCR8 mRNA (PMID 36331819)
- [perfluorooctane sulfonic acid co-treated with Cellulose] results in decreased expression of DGKA mRNA (PMID 36331819)
- [perfluorooctane sulfonic acid co-treated with Inulin] results in decreased expression of DGKA mRNA (PMID 36331819)
- [perfluorooctane sulfonic acid co-treated with Cellulose] results in decreased expression of DGKD mRNA (PMID 36331819)
- [perfluorooctane sulfonic acid co-treated with Cellulose] results in decreased expression of DGKQ mRNA (PMID 36331819)
- [perfluorooctane sulfonic acid co-treated with Cellulose] results in increased expression of DGLUCY mRNA (PMID 36331819)
- [perfluorooctane sulfonic acid co-treated with Inulin] results in increased expression of DGLUCY mRNA (PMID 36331819)
- [perfluorooctane sulfonic acid co-treated with Pectins] results in increased expression of DGLUCY mRNA (PMID 36331819)
- [perfluorooctane sulfonic acid co-treated with Inulin] results in increased expression of DGUOK mRNA (PMID 36331819)
- [perfluorooctane sulfonic acid co-treated with Cellulose] results in increased expression of DHCR24 mRNA (PMID 36331819)
- [perfluorooctane sulfonic acid co-treated with Pectins] results in increased expression of DHCR24 mRNA (PMID 36331819)
- [perfluorooctane sulfonic acid co-treated with Inulin] results in increased expression of DHFR mRNA (PMID 36331819)
- [perfluorooctane sulfonic acid co-treated with Pectins] results in increased expression of DHFR mRNA (PMID 36331819)
- [perfluorooctane sulfonic acid co-treated with Cellulose] results in decreased expression of DHRS1 mRNA (PMID 36331819)
- [perfluorooctane sulfonic acid co-treated with Pectins] results in decreased expression of DHRS1 mRNA (PMID 36331819)
- [perfluorooctane sulfonic acid co-treated with Cellulose] results in increased expression of DHRS11 mRNA (PMID 36331819)
- [perfluorooctane sulfonic acid co-treated with Cellulose] results in increased expression of DHRS4 mRNA (PMID 36331819)
- [perfluorooctane sulfonic acid co-treated with Inulin] results in increased expression of DHRS4 mRNA (PMID 36331819)
- PPARA protein affects the reaction [perfluorooctane sulfonic acid results in increased expression of DHRS4 mRNA] (PMID 28558994)
- [perfluorooctane sulfonic acid co-treated with Cellulose] results in increased expression of DHRS7 mRNA (PMID 36331819)
- [perfluorooctane sulfonic acid co-treated with Inulin] results in increased expression of DHRS7 mRNA (PMID 36331819)
- [perfluorooctane sulfonic acid co-treated with Cellulose] results in increased expression of DHRS7B mRNA (PMID 36331819)
- [perfluorooctane sulfonic acid co-treated with Inulin] results in increased expression of DHRS7B mRNA (PMID 36331819)
- [perfluorooctane sulfonic acid co-treated with Pectins] results in increased expression of DHRS7B mRNA (PMID 36331819)
- [perfluorooctane sulfonic acid co-treated with Cellulose] results in increased expression of DHRS9 mRNA (PMID 36331819)
- [perfluorooctane sulfonic acid co-treated with Pectins] results in increased expression of DHTKD1 mRNA (PMID 36331819)
- [perfluorooctane sulfonic acid co-treated with Cellulose] results in decreased expression of DHX15 mRNA (PMID 36331819)
- [perfluorooctane sulfonic acid co-treated with Cellulose] results in decreased expression of DHX16 mRNA (PMID 36331819)
- [perfluorooctane sulfonic acid co-treated with Pectins] results in decreased expression of DHX16 mRNA (PMID 36331819)
- [perfluorooctane sulfonic acid co-treated with Inulin] results in decreased expression of DHX30 mRNA (PMID 36331819)
- [perfluorooctane sulfonic acid co-treated with Pectins] results in decreased expression of DHX30 mRNA (PMID 36331819)
- [perfluorooctane sulfonic acid co-treated with Cellulose] results in decreased expression of DHX36 mRNA (PMID 36331819)
- [perfluorooctane sulfonic acid co-treated with Cellulose] results in decreased expression of DHX38 mRNA (PMID 36331819)
- [perfluorooctane sulfonic acid co-treated with Pectins] results in increased expression of DHX57 mRNA (PMID 36331819)
- [perfluorooctane sulfonic acid co-treated with Cellulose] results in decreased expression of DHX58 mRNA (PMID 36331819)
- [perfluorooctane sulfonic acid co-treated with Pectins] results in decreased expression of DHX58 mRNA (PMID 36331819)
- [perfluorooctane sulfonic acid co-treated with Cellulose] results in decreased expression of DHX8 mRNA (PMID 36331819)
- [perfluorooctane sulfonic acid co-treated with Pectins] results in decreased expression of DHX9 mRNA (PMID 36331819)
- [perfluorooctane sulfonic acid co-treated with Inulin] results in decreased expression of DIAPH1 mRNA (PMID 36331819)
- [perfluorooctane sulfonic acid co-treated with Pectins] results in decreased expression of DIAPH1 mRNA (PMID 36331819)
- [perfluorooctane sulfonic acid co-treated with Pectins] results in increased expression of DIAPH2 mRNA (PMID 36331819)
- [perfluorooctane sulfonic acid co-treated with Inulin] results in decreased expression of DIDO1 mRNA (PMID 36331819)
- [perfluorooctane sulfonic acid co-treated with Cellulose] results in decreased expression of DIO1 mRNA (PMID 36331819)
- [perfluorooctane sulfonic acid co-treated with Inulin] results in decreased expression of DIO1 mRNA (PMID 36331819)
- [perfluorooctane sulfonic acid co-treated with Pectins] results in decreased expression of DIO1 mRNA (PMID 36331819)
- [perfluorooctane sulfonic acid co-treated with Cellulose] results in decreased expression of DIRC2 mRNA (PMID 36331819)
- [perfluorooctane sulfonic acid co-treated with Inulin] results in decreased expression of DIS3L mRNA (PMID 36331819)
- [perfluorooctane sulfonic acid co-treated with Inulin] results in decreased expression of DKK3 mRNA (PMID 36331819)
- [perfluorooctane sulfonic acid co-treated with Cellulose] results in increased expression of DLAT mRNA (PMID 36331819)
- [perfluorooctane sulfonic acid co-treated with Inulin] results in decreased expression of DLG1 mRNA (PMID 36331819)
- [perfluorooctane sulfonic acid co-treated with Cellulose] results in decreased expression of DLGAP1 mRNA (PMID 36331819)
- [perfluorooctane sulfonic acid co-treated with Pectins] results in decreased expression of DLGAP1 mRNA (PMID 36331819)
- [perfluorooctane sulfonic acid co-treated with Inulin] results in decreased expression of DLK1 mRNA (PMID 36331819)
- [perfluorooctane sulfonic acid co-treated with Cellulose] results in increased expression of DLL4 mRNA (PMID 36331819)
- [perfluorooctane sulfonic acid co-treated with Cellulose] results in decreased expression of DMGDH mRNA (PMID 36331819)
- [perfluorooctane sulfonic acid co-treated with Inulin] results in decreased expression of DMGDH mRNA (PMID 36331819)
- [perfluorooctane sulfonic acid co-treated with Pectins] results in decreased expression of DMGDH mRNA (PMID 36331819)
- [perfluorooctane sulfonic acid co-treated with Cellulose] results in increased expression of DMPK mRNA (PMID 36331819)
- [perfluorooctane sulfonic acid co-treated with Inulin] results in increased expression of DMPK mRNA (PMID 36331819)
- [perfluorooctane sulfonic acid co-treated with Pectins] results in increased expression of DMPK mRNA (PMID 36331819)
- [perfluorooctane sulfonic acid co-treated with Cellulose] results in decreased expression of DMTF1 mRNA (PMID 36331819)
- [perfluorooctane sulfonic acid co-treated with Cellulose] results in decreased expression of DNA2 mRNA (PMID 36331819)
- [perfluorooctane sulfonic acid co-treated with Inulin] results in decreased expression of DNA2 mRNA (PMID 36331819)
- [perfluorooctane sulfonic acid co-treated with Pectins] results in decreased expression of DNA2 mRNA (PMID 36331819)
- [perfluorooctane sulfonic acid co-treated with Cellulose] results in increased expression of DNAH1 mRNA (PMID 36331819)
- [perfluorooctane sulfonic acid co-treated with Cellulose] results in decreased expression of DNAH3 mRNA (PMID 36331819)
- [perfluorooctane sulfonic acid co-treated with Pectins] results in decreased expression of DNAI1 mRNA (PMID 36331819)
- [perfluorooctane sulfonic acid co-treated with Cellulose] results in decreased expression of DNAJA1 mRNA (PMID 36331819)
- [perfluorooctane sulfonic acid co-treated with Cellulose] results in increased expression of DNAJA3 mRNA (PMID 36331819)
- [perfluorooctane sulfonic acid co-treated with Cellulose] results in decreased expression of DNAJB11 mRNA (PMID 36331819)
- [perfluorooctane sulfonic acid co-treated with Pectins] results in decreased expression of DNAJB11 mRNA (PMID 36331819)
- [perfluorooctane sulfonic acid co-treated with Inulin] results in increased expression of DNAJB13 mRNA (PMID 36331819)
- [perfluorooctane sulfonic acid co-treated with Pectins] results in decreased expression of DNAJC12 mRNA (PMID 36331819)
- [perfluorooctane sulfonic acid co-treated with Cellulose] results in increased expression of DNAJC15 mRNA (PMID 36331819)
- [perfluorooctane sulfonic acid co-treated with Pectins] results in increased expression of DNAJC15 mRNA (PMID 36331819)
- [perfluorooctane sulfonic acid co-treated with Cellulose] results in increased expression of DNAJC17 mRNA (PMID 36331819)
- [perfluorooctane sulfonic acid co-treated with Cellulose] results in increased expression of DNAJC19 mRNA (PMID 36331819)
- [perfluorooctane sulfonic acid co-treated with Pectins] results in increased expression of DNAJC19 mRNA (PMID 36331819)
- [perfluorooctane sulfonic acid co-treated with Pectins] results in increased expression of DNAJC2 mRNA (PMID 36331819)
- [perfluorooctane sulfonic acid co-treated with Cellulose] results in decreased expression of DNAJC22 mRNA (PMID 36331819)
- [perfluorooctane sulfonic acid co-treated with Inulin] results in decreased expression of DNAJC22 mRNA (PMID 36331819)
- [perfluorooctane sulfonic acid co-treated with Cellulose] results in decreased expression of DNAJC3 mRNA (PMID 36331819)
- [perfluorooctane sulfonic acid co-treated with Pectins] results in decreased expression of DNAJC3 mRNA (PMID 36331819)
- [perfluorooctane sulfonic acid co-treated with Cellulose] results in increased expression of DNAJC8 mRNA (PMID 36331819)
- [perfluorooctane sulfonic acid co-treated with Cellulose] results in increased expression of DNASE1 mRNA (PMID 36331819)
- [perfluorooctane sulfonic acid co-treated with Inulin] results in increased expression of DNASE1 mRNA (PMID 36331819)
- [perfluorooctane sulfonic acid co-treated with Pectins] results in increased expression of DNASE1 mRNA (PMID 36331819)
- [perfluorooctane sulfonic acid co-treated with Pectins] results in decreased expression of DNASE1L3 mRNA (PMID 36331819)
- [perfluorooctane sulfonic acid co-treated with Cellulose] results in increased expression of DNASE2A mRNA (PMID 36331819)
- [perfluorooctane sulfonic acid co-treated with Inulin] results in increased expression of DNASE2A mRNA (PMID 36331819)
- [perfluorooctane sulfonic acid co-treated with Cellulose] results in decreased expression of DNASE2B mRNA (PMID 36331819)
- [perfluorooctane sulfonic acid co-treated with Inulin] results in decreased expression of DNASE2B mRNA (PMID 36331819)
- [perfluorooctane sulfonic acid co-treated with Cellulose] results in increased expression of DNLZ mRNA (PMID 36331819)
- [perfluorooctane sulfonic acid co-treated with Inulin] results in increased expression of DNLZ mRNA (PMID 36331819)
- [perfluorooctane sulfonic acid co-treated with Pectins] results in increased expression of DNLZ mRNA (PMID 36331819)
- [perfluorooctane sulfonic acid co-treated with Cellulose] results in decreased expression of DNMT3A mRNA (PMID 36331819)
- [perfluorooctane sulfonic acid co-treated with Cellulose] results in decreased expression of DNTT mRNA (PMID 36331819)
- [perfluorooctane sulfonic acid co-treated with Inulin] results in decreased expression of DNTT mRNA (PMID 36331819)
- [perfluorooctane sulfonic acid co-treated with Cellulose] results in increased expression of DNTTIP2 mRNA (PMID 36331819)
- [perfluorooctane sulfonic acid co-treated with Pectins] results in decreased expression of DNTTIP2 mRNA (PMID 36331819)
- [perfluorooctane sulfonic acid co-treated with Cellulose] results in decreased expression of DOCK4 mRNA (PMID 36331819)
- [perfluorooctane sulfonic acid co-treated with Pectins] results in decreased expression of DOCK5 mRNA (PMID 36331819)
- [perfluorooctane sulfonic acid co-treated with Inulin] results in increased expression of DOCK8 mRNA (PMID 36331819)
- [perfluorooctane sulfonic acid co-treated with Inulin] results in increased expression of DOCK9 mRNA (PMID 36331819)
- [perfluorooctane sulfonic acid co-treated with Pectins] results in increased expression of DOCK9 mRNA (PMID 36331819)
- [perfluorooctane sulfonic acid co-treated with Cellulose] results in increased expression of DOK1 mRNA (PMID 36331819)
- [perfluorooctane sulfonic acid co-treated with Pectins] results in decreased expression of DOLK mRNA (PMID 36331819)
- [perfluorooctane sulfonic acid co-treated with Cellulose] results in decreased expression of DOP1A mRNA (PMID 36331819)
- [perfluorooctane sulfonic acid co-treated with Cellulose] results in increased expression of DOPEY2 mRNA (PMID 36331819)
- [perfluorooctane sulfonic acid co-treated with Cellulose] results in decreased expression of DOT1L mRNA (PMID 36331819)
- [perfluorooctane sulfonic acid co-treated with Inulin] results in decreased expression of DOT1L mRNA (PMID 36331819)
- [perfluorooctane sulfonic acid co-treated with Cellulose] results in increased expression of DPEP1 mRNA (PMID 36331819)
- [perfluorooctane sulfonic acid co-treated with Inulin] results in decreased expression of DPEP1 mRNA (PMID 36331819)
- [perfluorooctane sulfonic acid co-treated with Inulin] results in decreased expression of DPF1 mRNA (PMID 36331819)
- [perfluorooctane sulfonic acid co-treated with Inulin] results in increased expression of DPF3 mRNA (PMID 36331819)
- [perfluorooctane sulfonic acid co-treated with Cellulose] results in increased expression of DPH2 mRNA (PMID 36331819)
- [perfluorooctane sulfonic acid co-treated with Inulin] results in increased expression of DPH5 mRNA (PMID 36331819)
- [perfluorooctane sulfonic acid co-treated with Cellulose] results in increased expression of DPH6 mRNA (PMID 36331819)
- [perfluorooctane sulfonic acid co-treated with Pectins] results in increased expression of DPH6 mRNA (PMID 36331819)
- [perfluorooctane sulfonic acid co-treated with Cellulose] results in increased expression of DPH7 mRNA (PMID 36331819)
- [perfluorooctane sulfonic acid co-treated with Pectins] results in decreased expression of DPM1 mRNA (PMID 36331819)
- [perfluorooctanoic acid co-treated with perfluorooctane sulfonic acid co-treated with perfluoro-n-nonanoic acid co-treated with perfluorohexanesulfonic acid co-treated with ammonium 2,3,3,3-tetrafluoro-2-(heptafluoropropoxy)-propanoate] affects the expression of DPP4 mRNA (PMID 36270329)
- [perfluorooctane sulfonic acid co-treated with Cellulose] results in increased expression of DPP7 mRNA (PMID 36331819)
- [perfluorooctane sulfonic acid co-treated with Inulin] results in increased expression of DPP7 mRNA (PMID 36331819)
- [perfluorooctane sulfonic acid co-treated with Pectins] results in increased expression of DPP7 mRNA (PMID 36331819)
- [perfluorooctane sulfonic acid co-treated with Cellulose] results in decreased expression of DPP9 mRNA (PMID 36331819)
- [perfluorooctane sulfonic acid co-treated with Inulin] results in decreased expression of DPP9 mRNA (PMID 36331819)
- [perfluorooctane sulfonic acid co-treated with Pectins] results in decreased expression of DPP9 mRNA (PMID 36331819)
- [perfluorooctane sulfonic acid co-treated with Cellulose] results in increased expression of DPT mRNA (PMID 36331819)
- [perfluorooctane sulfonic acid co-treated with Inulin] results in decreased expression of DPT mRNA (PMID 36331819)
- [perfluorooctane sulfonic acid co-treated with Cellulose] results in decreased expression of DPY19L1 mRNA (PMID 36331819)
- [perfluorooctane sulfonic acid co-treated with Inulin] results in decreased expression of DPY19L1 mRNA (PMID 36331819)
- [perfluorooctane sulfonic acid co-treated with Pectins] results in decreased expression of DPY19L1 mRNA (PMID 36331819)
- [perfluorooctane sulfonic acid co-treated with Cellulose] results in decreased expression of DPY19L3 mRNA (PMID 36331819)
- [perfluorooctane sulfonic acid co-treated with Cellulose] results in decreased expression of DPYD mRNA (PMID 36331819)
- [perfluorooctane sulfonic acid co-treated with Cellulose] results in increased expression of DQX1 mRNA (PMID 36331819)
- [perfluorooctane sulfonic acid co-treated with Cellulose] results in increased expression of DRAM2 mRNA (PMID 36331819)
- [perfluorooctane sulfonic acid co-treated with Inulin] results in increased expression of DRAM2 mRNA (PMID 36331819)
- [perfluorooctane sulfonic acid co-treated with Pectins] results in increased expression of DRAM2 mRNA (PMID 36331819)
- [perfluorooctane sulfonic acid co-treated with Cellulose] results in increased expression of DRAP1 mRNA (PMID 36331819)
- [perfluorooctane sulfonic acid co-treated with Pectins] results in increased expression of DRAP1 mRNA (PMID 36331819)
- [perfluoro-n-nonanoic acid co-treated with perfluorodecanoic acid co-treated with perfluoroundecanoic acid co-treated with perfluorododecanoic acid co-treated with perfluorooctanoic acid co-treated with perfluorooctane sulfonic acid] results in increased expression of DRD2 mRNA (PMID 34371090)
- [perfluorooctane sulfonic acid co-treated with Cellulose] results in decreased expression of DSTN mRNA (PMID 36331819)
- [perfluorooctane sulfonic acid co-treated with Cellulose] results in decreased expression of DSTYK mRNA (PMID 36331819)
- [perfluorooctane sulfonic acid co-treated with Pectins] results in decreased expression of DSTYK mRNA (PMID 36331819)
- [perfluorooctane sulfonic acid co-treated with Inulin] results in increased expression of DTD2 mRNA (PMID 36331819)
- [perfluorooctane sulfonic acid co-treated with Inulin] results in decreased expression of DTNB mRNA (PMID 36331819)
- [perfluorooctane sulfonic acid co-treated with Pectins] results in increased expression of DTX3 mRNA (PMID 36331819)
- [perfluorooctane sulfonic acid co-treated with Cellulose] results in decreased expression of DTX3L mRNA (PMID 36331819)
- [perfluorooctane sulfonic acid co-treated with Inulin] results in decreased expression of DTX3L mRNA (PMID 36331819)
- [perfluorooctane sulfonic acid co-treated with Pectins] results in decreased expression of DTX3L mRNA (PMID 36331819)
- [perfluorooctane sulfonic acid co-treated with Pectins] results in decreased expression of DTX4 mRNA (PMID 36331819)
- [perfluorooctane sulfonic acid co-treated with Cellulose] results in increased expression of DTYMK mRNA (PMID 36331819)
- [perfluorooctane sulfonic acid co-treated with Cellulose] results in increased expression of DUOX1 mRNA (PMID 36331819)
- [perfluorooctane sulfonic acid co-treated with Cellulose] results in increased expression of DUOXA1 mRNA (PMID 36331819)
- [perfluorooctane sulfonic acid co-treated with Cellulose] results in increased expression of DUS1L mRNA (PMID 36331819)
- [perfluorooctane sulfonic acid co-treated with Inulin] results in increased expression of DUS1L mRNA (PMID 36331819)
- [perfluorooctane sulfonic acid co-treated with Pectins] results in increased expression of DUS1L mRNA (PMID 36331819)
- [perfluorooctane sulfonic acid co-treated with Cellulose] results in increased expression of DUS2 mRNA (PMID 36331819)
- [perfluorooctane sulfonic acid co-treated with Pectins] results in increased expression of DUS2 mRNA (PMID 36331819)
- [perfluorooctane sulfonic acid co-treated with Cellulose] results in decreased expression of DUSP1 mRNA (PMID 36331819)
- [perfluorooctane sulfonic acid co-treated with Pectins] results in decreased expression of DUSP1 mRNA (PMID 36331819)
- [perfluorooctane sulfonic acid co-treated with Cellulose] results in increased expression of DUSP11 mRNA (PMID 36331819)
- [perfluorooctane sulfonic acid co-treated with Cellulose] results in increased expression of DUSP13B mRNA (PMID 36331819)
- [perfluorooctane sulfonic acid co-treated with Pectins] results in increased expression of DUSP19 mRNA (PMID 36331819)
- [perfluorooctane sulfonic acid co-treated with Cellulose] results in increased expression of DUSP4 mRNA (PMID 36331819)
- [perfluorooctane sulfonic acid co-treated with Cellulose] results in increased expression of DUSP9 mRNA (PMID 36331819)
- [perfluorooctane sulfonic acid co-treated with Pectins] results in increased expression of DUSP9 mRNA (PMID 36331819)
- [perfluorooctane sulfonic acid co-treated with Cellulose] results in increased expression of DUT mRNA (PMID 36331819)
- [perfluorooctane sulfonic acid co-treated with Inulin] results in increased expression of DUT mRNA (PMID 36331819)
- [perfluorooctane sulfonic acid co-treated with Cellulose] results in decreased expression of DVL3 mRNA (PMID 36331819)
- [perfluorooctane sulfonic acid co-treated with Pectins] results in decreased expression of DVL3 mRNA (PMID 36331819)
- [perfluorooctane sulfonic acid co-treated with Cellulose] results in increased expression of DXO mRNA (PMID 36331819)
- [perfluorooctane sulfonic acid co-treated with Inulin] results in decreased expression of DYNC1H1 mRNA (PMID 36331819)
- [perfluorooctane sulfonic acid co-treated with Pectins] results in decreased expression of DYNC1H1 mRNA (PMID 36331819)
